EFS (Homo sapiens): relations recorded in Comparative Toxicogenomics Database
This database curates links between chemicals and genes. Its gene-to-gene pairs are inferred by rule, often only because both genes are linked to the same chemical, so the cited papers may not show a direct effect.

EFS has its expression controlled by INS [PMID 28628672]; NOG [PMID 27188386].
EFS is affected by 17beta-estradiol [PMID 17404688]; 3-isobutyl-1-methyl-7H-xanthine [PMID 28628672]; Arsenic [PMID 32525701]; CGP 52608 [PMID 28238834]; all-trans-retinoic acid [PMID 21934132]; benzo[a]pyrene [PMID 27901495]; bisphenol A [PMID 28628672]; carbamazepine [PMID 25979313]; clothianidin [PMID 31626844]; dexamethasone [PMID 28628672]; dorsomorphin [PMID 27188386]; formaldehyde [PMID 27905399]; hydroquinone O-beta-D-glucopyranoside [PMID 17103032]; indometacin [PMID 28628672]; phenylmercury acetate [PMID 26272509, 27188386]; progesterone [PMID 17404688]; propionic acid [PMID 31526819]; sunitinib [PMID 31533062]; tert-butyl hydroperoxide [PMID 15336504]; tunicamycin [PMID 22378314]; valproic acid [PMID 19101580, 19136453, 20546886, 21427059, 23179753, 24383497 and 6 more].
EFS is in a complex with RORA.